# D-glucuronate aldose-ketose-isomerase
KEGG reaction R01482

Equation:
D-Glucuronate <=> D-Fructuronate

Compounds:
D-Glucuronate (C00191, C6H10O7)
D-Fructuronate (C00905, C6H10O7)

Substrate-product pairs:
D-Glucuronate / D-Fructuronate (RC00376)

Pathways:
Pentose and glucuronate interconversions (map00040)
Metabolic pathways (map01100)
Microbial metabolism in diverse environments (map01120)

Modules:
Glucuronate degradation, glucuronate => pyruvate + glyceraldehyde-3P (M00061)

Enzymes:
glucuronate isomerase (EC 5.3.1.12)

Orthologs:
glucuronate isomerase (uxaC, K01812): E. coli uxaC

Cross-references:
RHEA: 13052
